Reaction: (R)-lipoamide + (S)-3-methyl-2-oxopentanoate = CO2 + [Dihydrolipoyllysine-residue (2-methylpropanoyl)transferase] S-(2-methylbutanoyl)dihydrolipoyllysine
Not balanced or not checked.
Compounds:
- (R)-lipoamide (MNXM1024; chebi:83094), C8H15NOS2, charge 0, SMILES NC(=O)CCCC[C@@H]1CCSS1
- (S)-3-methyl-2-oxopentanoate (MNXM1363845; chebi:35146), C6H9O3, charge -1, SMILES CC[C@H](C)C(=O)C(=O)[O-]
- CO2 (MNXM13; chebi:16526), CO2, charge 0, SMILES O=C=O
- [Dihydrolipoyllysine-residue (2-methylpropanoyl)transferase] S-(2-methylbutanoyl)dihydrolipoyllysine (MNXM738205; chebi:80224), C13H24NO2S2*, charge 0, SMILES [*]NC(=O)CCCCC(S)CCSC(=O)[C@@H](C)CC

The same reaction in each source database:
- ModelSEED: Lipoamide + 3MOP = CO2 + S-(2-Methylbutanoyl)-dihydrolipoamide-E

Names: (S)-3-Methyl-2-oxopentanoate:[dihydrolipoyllysine-residue (2-methylpropanoyl)transferase] lipoyllysine 2-oxidoreductase (decarboxylating, acceptor-2-methylpropanoylating); (2-methylpropanoyl)transferase] lipoyllysine 2-oxidoreductase; (S)-3-Methyl-2-oxopentanoate:[dihydrolipoyllysine-residue; (decarboxylating, acceptor-2-methylpropanoylating); R04225; 3-methyl-2-oxobutanoate dehydrogenase (2-methylpropanoyl-transferring)
EC numbers: 1.2.4.4 (3-methyl-2-oxobutanoate dehydrogenase (2-methylpropanoyl-transferring))
Source identifiers: ModelSEED rxn06621
MetaNetX MNXR135305
